Relations of Homo sapiens MTFMT in KEGG, through Pathway Commons
Pathway Commons derived these pairs by rule from the database's reactions. Any PMIDs belong to those reactions, and may not test the pair.

MTFMT catalyses a step that precedes the step catalysed by FPGS [PMID 1409616, 8662720, 21907147].